APLNR
Type: protein
Organism: Homo sapiens
Identifier: P35414
Protein name: Apelin receptor

Curated causal relations that act on it:
- Apelin (small molecule) up-regulates the activity of APLNR by chemical activation.
  Evidence (PMID 31160049; Homo sapiens, HEK-293A cell; Ligand-GPCR dataset): Here we systematically quantified ligand-induced interactions between 148 GPCRs and all 11 unique G alpha subunit C-termini. For each receptor, we probed chimeric G alpha subunit activation via a transforming growth factor-alpha (TGF alpha) shedding response in HEK293 cells lacking endogenous Gq/11- and G12/13- signaling.   We defined positive coupling if any member of the subfamily scored LogRAi ≥ -1 and negative coupling if all of the members scored LogRAi < -1 (Figure 3A-B). ROC analysis gives AUC = 0.78 (Figure S4A) when considering high-confidence known coupling data and suggested a threshold of LogRAi ≥ -1.0 for defining true couplings.   The score associated to this interaction has a LogRAi ≥ -1.0.